Complex: SNARE complex (Stx1a, Napa, Snap25, Vamp2, Nsf)
Organism: Rattus norvegicus
Source: CORUM 5.0

Subunits:
- Napa
- Nsf
- Snap25
- Stx1a
- Vamp2